Organism: Streptococcus equi subsp. equi 4047
EC: 5.3.1.26
Domains: LacAB_rpiB (PF02502)

Pathways:
D-galactose 6-phosphate degradation; Galactose metabolism (map00052)

Gene Ontology:
Biological process: lactose catabolic process via tagatose-6-phosphate; galactose catabolic process
Molecular function: galactose-6-phosphate isomerase activity

References:
PMID 19325880

Protein: Galactose-6-phosphate isomerase subunit LacA (gene LACA, UniProt C0M8Q6, HMDBP12419)